Kinetic measurements of one enzymatic reaction
Pseudomonas putida: 2-hydroxymuconate-semialdehyde hydrolase (EC 3.7.1.9), xylF (P23106). Source: Identification of functional residues in a 2-hydroxymuconic semialdehyde hydrolase. A new member of the alpha/beta hydrolase-fold family of enzymes which cleaves carbon-carbon bonds (PMID 7890778).
  - forward direction; rate law Michaelis-Menten; recombinant; pH 7.5, 25 °C; concentration(Catechol ring-fission product) 0 to 4.2e-05 M, Km(Catechol ring-fission product) 8.5e-05 M
  - forward direction

Reaction: H2O + Catechol ring-fission product <-> Unknown (SABIO-RK)